Curated chemical-gene interactions, Comparative Toxicogenomics Database
Organism: Homo sapiens

The compound results in decreased expression of mRNA:
- HK2, SLC2A1, VEGFA (PMID 21865046)

The compound results in decreased expression of protein:
- HIF1A (PMID 21865046)

Compound: Drupanin (MeSH C000596937)
